A biochemical reaction

Equation:
2-Oxoadipate + Enzyme N6-(lipoyl)lysine <=> [Dihydrolipoyllysine-residue succinyltransferase] S-glutaryldihydrolipoyllysine + CO2

Compounds:
CO2 (C00011, CO2)
2-Oxoadipate (C00322, C6H8O5)
[Dihydrolipoyllysine-residue succinyltransferase] S-glutaryldihydrolipoyllysine (C06157, C13H22NO4S2R)
Enzyme N6-(lipoyl)lysine (C15972, C8H14NOS2R)

Substrate-product pairs:
[Dihydrolipoyllysine-residue succinyltransferase] S-glutaryldihydrolipoyllysine / Enzyme N6-(lipoyl)lysine (RC00627)
2-Oxoadipate / [Dihydrolipoyllysine-residue succinyltransferase] S-glutaryldihydrolipoyllysine (RC02833)

Modules:
Lysine degradation, lysine => saccharopine => acetoacetyl-CoA (M00032)

The reaction described above: 2-oxoadipate:[dihydrolipoyllysine-residue succinyltransferase]-lipoyllysine 2-oxidoreductase (decarboxylating)
KEGG reaction R01940

Enzymes:
(EC 1.2.4.-)

Orthologs:
2-oxoadipate dehydrogenase E1 component (DHKTD1, K15791): human DHTKD1

Comment:
2-oxoadipate dehydrogenase complex: 2-oxoadipate dehydrogenase
a part of multi-step reaction (see R01933, R01940+R02571+R07618)
subsequently R02571
TPP-dependent enzyme (see R13166+R13167)

Cross-references:
RHEA: 12191
